MNXR192861: reaction in the MetaNetX namespace

Reaction: a holo-[L-phenylalanyl-carrier protein] + ATP + L-phenylalanine = a phenylalanyl-[L-phenylalanyl-carrier protein] + diphosphate + AMP
Mass and charge balanced.
EC numbers: 6.2.1

The same reaction in each source database:
- MetaCyc RXN-21099: ATP + L-phenylalanine + a holo-[L-phenylalanyl-carrier protein] => a phenylalanyl-[L-phenylalanyl-carrier protein] + AMP + diphosphate
